ZNF184
Organism: Homo sapiens
Identifier: Q99676
Protein name: Zinc finger protein 184

Regulation collected from pathway and interaction resources:
- Signalling regulators without a cited paper, each activates ZNF184: CDK4 [Wang]
- AR (Androgen receptor) regulates transcription of ZNF184 [HTRIdb; PMID 20610535]
- FOXP3 (Forkhead box protein P3) regulates transcription of ZNF184 [HTRIdb; PMID 20554955]
- Transcription factors without a cited paper, each regulates transcription of ZNF184: STAT1 [KEGG, PAZAR, DoRothEA confidence A]

Intercellular roles and location: intracellular